MNXR154517: 1-Alkyl 2-Acylglycerol 3-Phosphocholine Transport

Reaction: H(+) [side 1] + ADP [side 1] + a 1-O-alkyl-sn-glycero-3-phosphocholine [side 2] + phosphate [side 1] = ATP [side 1] + a 1-O-alkyl-sn-glycero-3-phosphocholine [side 1] + H2O [side 1]
Mass and charge balanced. Transport between compartments.
Compounds:
- H(+) (MNXM1; mnx:PROTON), H, charge 1, SMILES [H+]
- ADP (MNXM40333; chebi:456216), C10H12N5O10P2, charge -3, SMILES NC1=NC=NC2=C1N=CN2[C@@H]1O[C@H](COP(=O)([O-])OP(=O)([O-])[O-])[C@@H](O)[C@H]1O
- a 1-O-alkyl-sn-glycero-3-phosphocholine (MNXM727572; chebi:30909), C8H19NO6P*, charge 0, SMILES [*]OC[C@@H](O)COP(=O)([O-])OCC[N+](C)(C)C
- phosphate (MNXM9; chebi:43474), HO4P, charge -2, SMILES [H]OP(=O)([O-])[O-]
- ATP (MNXM3; chebi:30616), C10H12N5O13P3, charge -4, SMILES NC1=NC=NC2=C1N=CN2[C@@H]1O[C@H](COP(=O)([O-])OP(=O)([O-])OP(=O)([O-])[O-])[C@@H](O)[C@H]1O
- H2O (WATER; mnx:WATER), H2O, charge 0, SMILES [H]O[H]

The same reaction in each source database:
- BiGG AK2LGCHOLABCt (1-Alkyl 2-Acylglycerol 3-Phosphocholine Transport): ADP C10H12N5O10P2 [cytosol] + H+ [cytosol] + Phosphate [cytosol] + 1-alkyl 2-lysoglycerol 3-phosphocholine [extracellular] = ATP C10H12N5O13P3 [cytosol] + H2O H2O [cytosol] + 1-alkyl 2-lysoglycerol 3-phosphocholine [cytosol]
